Left side:
- 3,3'-diiodo-L-thyronine sulfate [3,3'-diiodo-L-thyronine sulfate(1−)]: CHEBI:176515; formula C15H12I2NO7S, charge -1; SMILES [NH3+][C@@H](Cc1ccc(Oc2ccc(OS(=O)(=O)[O-])c(I)c2)c(I)c1)C(=O)[O-]
- iodide: CHEBI:16382; formula I, charge -1; SMILES [I-]
- A [hydrogen acceptor]: CHEBI:13193; formula R, charge 0; SMILES *
- H(+) [hydron]: CHEBI:15378; formula H, charge 1; SMILES [H+]
Right side:
- 3,3',5-triiodo-L-thyronine sulfate [3,3',5-triiodo-L-thyronine sulfate(1−)]: CHEBI:176511; formula C15H11I3NO7S, charge -1; SMILES [NH3+][C@@H](Cc1cc(I)c(Oc2ccc(OS(=O)(=O)[O-])c(I)c2)c(I)c1)C(=O)[O-]
- AH2 [hydrogen donor]: CHEBI:17499; formula H2R, charge 0; SMILES [H]*[H]
Reaction SMILES (left to right): [NH3+][C@@H](CC1=CC=C(OC2=CC(I)=C(OS(=O)(=O)[O-])C=C2)C(I)=C1)C(=O)[O-].[I-].*.[H+]>>[NH3+][C@@H](CC1=CC(I)=C(OC2=CC(I)=C(OS(=O)(=O)[O-])C=C2)C(I)=C1)C(=O)[O-].[H]*[H]
Status: approved, chemically balanced.

Enzymes curated in Swiss-Prot (10 proteins, 10 organisms):
- Rattus norvegicus (Rat): Dio1, Type I iodothyronine deiodinase (P24389; physiological direction right-to-left; experimental; PMID:8187873)
- Canis lupus familiaris (Dog) (Canis familiaris): DIO1, Type I iodothyronine deiodinase (P49894; physiological direction right-to-left; by similarity)
- Felis catus (Cat) (Felis silvestris catus): DIO1, Type I iodothyronine deiodinase (Q6V915; physiological direction right-to-left; by similarity)
- Gallus gallus (Chicken): DIO1, Type I iodothyronine deiodinase (O42411; physiological direction right-to-left; by similarity)
- Homo sapiens (Human): DIO1, Type I iodothyronine deiodinase (P49895; physiological direction right-to-left; by similarity)
- Mus musculus (Mouse): Dio1, Type I iodothyronine deiodinase (Q61153; physiological direction right-to-left; by similarity)
- Oryctolagus cuniculus (Rabbit): DIO1, Type I iodothyronine deiodinase (A4GT88; physiological direction right-to-left; by similarity)
- Suncus murinus (Asian house shrew) (Musk shrew): DIO1, Type I iodothyronine deiodinase (Q95N00; physiological direction right-to-left; by similarity)
- Sus scrofa (Pig): DIO1, Type I iodothyronine deiodinase (Q6QN13; physiological direction right-to-left; by similarity)
- Xenopus laevis (African clawed frog): dio1, Type I iodothyronine deiodinase (Q2QEI3; physiological direction right-to-left; by similarity)

Literature: PMID:8187873

These participants make up RHEA:83751: 3,3'-diiodo-L-thyronine sulfate + iodide + A + H(+) = 3,3',5-triiodo-L-thyronine sulfate + AH2
